# Zur regulon

Organism: Enterococcus faecium DO
Source: RegPrecise 3
Regulator type: Transcription factor
Regulation mode: repressor
Size: 8 genes in 5 operons
Method: comparative genomics reconstruction; positions are relative to the first gene's start codon

Regulated operons:
Operon rpsN2-rpsN2
  Site: AAAAGCGTAAAGATTACGATTTA at -55 (score 6.8)
  rpsN2 (EfaeDRAFT_0070): SSU ribosomal protein S14p
  rpsN2 (EfaeDRAFT_0071): SSU ribosomal protein S14p
Operon EfaeDRAFT_0933
  Site: CAAATCGTAATTGTTTCGATTTG at -69 (score 6.9)
  EfaeDRAFT_0933: conserved hypothetical protein
Operon zinT
  Site: TAAAACGTAACTATTACGGTTTG at -78 (score 6.7)
  zinT (EfaeDRAFT_2092): zinc-binding lipoprotein ZinT
Operon zur
  Site: TACTTCGTAATCATTTTGATTTG at -35 (score 6.1)
  zur (EfaeDRAFT_1775): Zinc homeostasis transcriptional regulator Zur, Fur family
Operon ZnuA-znuC-znuB
  Sites: CAACTCATCCATTTTACGATTTA at -150 (score 4.6); AAGAAAGTATCAATTAAGTTTTA at -39 (score 4.4)
  ZnuA (EfaeDRAFT_1581): Zinc ABC transporter, periplasmic-binding protein ZnuA
  znuC (EfaeDRAFT_1582): Zinc ABC transporter, ATP-binding protein ZnuC
  znuB (EfaeDRAFT_1583): Zinc ABC transporter, inner membrane permease protein ZnuB

Biological process: Zinc homeostasis
Effector: Zinc ion, (Zn2+)
Regulator family: FUR
Regulator locus tag: EfaeDRAFT_1775
Regulog: Zur - Enterococcaceae
